Disturbance, Lysosomal function leads to Occurrence, Cytoplasmic vacuolization (Bile duct cell)
Key event relationship 845, AOP-Wiki
Upstream event: Disturbance, Lysosomal function
Downstream event: Occurrence, Cytoplasmic vacuolization (Bile duct cell)

Part of:
- Phospholipase A2 (LPLA2) inhibitors leading to hepatotoxicity (AOP 130)